MNXR167956: reaction in the MetaNetX namespace

Reaction: 1-hexadecanoyl-sn-glycero-3-phosphocholine (MNXM1107742) + H(+) (MNXM1) + 9-oxononanoate (MNXM6989) = 1-hexadecanoyl-2-(9-oxononanoyl)-sn-glycero-3-phosphocholine (MNXM32946) + H2O (WATER)
Mass and charge balanced.
Compounds:
- 1-hexadecanoyl-sn-glycero-3-phosphocholine (MNXM1107742; chebi:72998), C24H50NO7P, charge 0, SMILES CCCCCCCCCCCCCCCC(=O)OC[C@@H](O)COP(=O)([O-])OCC[N+](C)(C)C
- H(+) (MNXM1; mnx:PROTON), H, charge 1, SMILES [H+]
- 9-oxononanoate (MNXM6989; chebi:77812), C9H15O3, charge -1, SMILES O=CCCCCCCCC(=O)[O-]
- 1-hexadecanoyl-2-(9-oxononanoyl)-sn-glycero-3-phosphocholine (MNXM32946; chebi:61042), C33H64NO9P, charge 0, SMILES CCCCCCCCCCCCCCCC(=O)OC[C@H](COP(=O)([O-])OCC[N+](C)(C)C)OC(=O)CCCCCCCC=O
- H2O (WATER; mnx:WATER), H2O, charge 0, SMILES [H]O[H]

The same reaction in each source database:
- Rhea 41179: 1-hexadecanoyl-2-(9-oxononanoyl)-sn-glycero-3-phosphocholine + H2O = 9-oxononanoate + 1-hexadecanoyl-sn-glycero-3-phosphocholine + H(+)
